Etoposide Action Pathway
Source: PathBank, through Pathway Commons. Organism: Homo sapiens.
These relations were computed from reaction records, so a cited paper may support only one of the underlying steps.

Relations between its molecules:
- 2-[[1-oxo-2-[2-oxo-2-(1-piperidinyl)ethyl]-5-isoquinolinyl]oxy]acetic acid ethyl ester is consumed under control of MPO.
- UDP-alpha-D-glucuronic acid is consumed under control of DNAJB11, ERP29, HSPA5, PDIA2, PDIA4, PDIA6, PPIB, SDF2L1, UGT1A1.
- etoposide is consumed under control of CYP3A4, CYP3A5 [PMID 8114683]; DNAJB11, ERP29, HSPA5, PDIA2, PDIA4, PDIA6, PPIB, PTGS1, PTGS2, SDF2L1; UGT1A1 [PMID 17151191].
- UDP-alpha-D-glucuronic acid is used to produce Glucuronosyletoposide, UDP.
- etoposide is used to produce 2-[[1-oxo-2-[2-oxo-2-(1-piperidinyl)ethyl]-5-isoquinolinyl]oxy]acetic acid ethyl ester, Glucuronosyletoposide, UDP, formaldehyde.
- CYP3A4 controls production of 2-[[1-oxo-2-[2-oxo-2-(1-piperidinyl)ethyl]-5-isoquinolinyl]oxy]acetic acid ethyl ester; formaldehyde [PMID 9586962].
- CYP3A5 controls production of 2-[[1-oxo-2-[2-oxo-2-(1-piperidinyl)ethyl]-5-isoquinolinyl]oxy]acetic acid ethyl ester, formaldehyde.
- Each of DNAJB11, ERP29, HSPA5, PDIA2, PDIA4, PDIA6, PPIB, SDF2L1 controls production of Glucuronosyletoposide, UDP.
- UGT1A1 controls production of UDP [PMID 1339448, 3082969, 4639028, 6654901, 6796486, 8027054 and 2 more]; Glucuronosyletoposide.
- UDP-alpha-D-glucuronic acid reacts with etoposide.
- Found in complexes with one another: DNAJB11, ERP29, HSPA5, PDIA2, PDIA4, PDIA6, PPIB, SDF2L1, UGT1A1.

Genes (14): CYP3A4, CYP3A5, DNAJB11, ERP29, HSPA5, MPO, PDIA2, PDIA4, PDIA6, PPIB, PTGS1, PTGS2, SDF2L1, UGT1A1
Small molecules (6): 2-[[1-oxo-2-[2-oxo-2-(1-piperidinyl)ethyl]-5-isoquinolinyl]oxy]acetic acid ethyl ester; Glucuronosyletoposide; UDP; UDP-alpha-D-glucuronic acid; etoposide; formaldehyde